Curated chemical-gene interactions, Comparative Toxicogenomics Database
Organism: Gallus gallus

The compound results in increased expression of protein:
- CYP1A1, CYP2C18, CYP2C23A (PMID 16714371)

The compound results in increased expression of mRNA:
- CYP1A1, CYP2C23A (PMID 16714371)

Interactions in context:
- the compound promotes the reaction [CYP1A1 protein affects the metabolism of Arachidonic Acid] (PMID 16714371)

Compound: 1-benzylimidazole (MeSH C017062)
